MNXR202694: reaction in the MetaNetX namespace

Reaction: (9Z)-octadecenoyl-CoA + 1-(9Z,12Z,15Z-octadecatrienoyl)-glycerol = 1-(9Z,12Z,15Z-octadecatrienoyl)-3-(9Z-octadecenoyl)-glycerol + CoA
Mass and charge balanced.
Compounds:
- (9Z)-octadecenoyl-CoA (MNXM1364155; chebi:57387), C39H64N7O17P3S, charge -4, SMILES CCCCCCCC/C=C\CCCCCCCC(=O)SCCNC(=O)CCNC(=O)[C@H](O)C(C)(C)COP(=O)([O-])OP(=O)([O-])OC[C@H]1O[C@@H](N2C=NC3=C2N=CN=C3N)[C@H](O)[C@@H]1OP(=O)([O-])[O-]
- 1-(9Z,12Z,15Z-octadecatrienoyl)-glycerol (MNXM62049; chebi:75610), C21H36O4, charge 0, SMILES CC/C=C\C/C=C\C/C=C\CCCCCCCC(=O)OCC(O)CO
- 1-(9Z,12Z,15Z-octadecatrienoyl)-3-(9Z-octadecenoyl)-glycerol (MNXM1379871; chebi:197408), C39H68O5, charge 0, SMILES CC/C=C\C/C=C\C/C=C\CCCCCCCC(=O)OCC(O)COC(=O)CCCCCCC/C=C\CCCCCCCC
- CoA (MNXM727276; chebi:57287), C21H32N7O16P3S, charge -4, SMILES CC(C)(COP(=O)([O-])OP(=O)([O-])OC[C@H]1O[C@@H](N2C=NC3=C2N=CN=C3N)[C@H](O)[C@@H]1OP(=O)([O-])[O-])[C@@H](O)C(=O)NCCC(=O)NCCS

The same reaction in each source database:
- Rhea 77595: 1-(9Z,12Z,15Z-octadecatrienoyl)-glycerol + (9Z)-octadecenoyl-CoA = 1-(9Z,12Z,15Z-octadecatrienoyl)-3-(9Z-octadecenoyl)-glycerol + CoA
